Organism: Bacillus velezensis (strain DSM 23117 / BGSC 10A6 / LMG 26770 / FZB42) (Bacillus amyloliquefaciens subsp. plantarum)

Sub-pathway: AMP from IMP
Step 1 of 2: Adenylosuccinate synthetase, gene purA (RBAM_037450), UniProt A7ZAP4, EC 6.3.4.4
  IMP + L-aspartate + GTP = N(6)-(1,2-dicarboxyethyl)-AMP + GDP + phosphate + 2 H(+) [RHEA:15753]
  Cofactors: Mg(2+)
  Location: Cytoplasm
  Function: Plays an important role in the de novo pathway of purine nucleotide biosynthesis. Catalyzes the first committed step in the biosynthesis of AMP from IMP.
  Evidence for the pathway: by sequence model

Pathway: AMP biosynthesis via de novo pathway (purine metabolism) in Bacillus velezensis (strain DSM 23117 / BGSC 10A6 / LMG 26770 / FZB42) (Bacillus amyloliquefaciens subsp. plantarum).
